One subsystem of Curated model of A. baumannii ATCC 19606 (BioModels MODEL2406250008), a genome-scale metabolic model of Acinetobacter baumannii ATCC 19606 = CIP 70.34 = JCM 6841: 16 reactions and 35 genes.

- 2-Oxoadipate + CoA + NAD+ => Glutaryl-CoA + CO2 + NADH + H+ in the cytoplasm. 2-oxoadipate dehydrogenase complex (EC 1.2.4.2, 1.8.1.4, 2.3.1.61), encoded by PROKKA_01885.
- H2O + L-Formylkynurenine <=> Formate + L-Kynurenine in the cytoplasm. N-Formyl-L-kynurenine amidohydrolase (EC 3.5.1.9), encoded by PROKKA_02671.
- H2O + 5-Hydroxy-N-formylkynurenine <=> Formate + 5-Hydroxykynurenine in the cytoplasm. Aryl-formylamine amidohydrolase (EC 3.5.1.9), encoded by PROKKA_02671.
- L-Kynurenine + H2O => Anthranilate + L-Alanine in the cytoplasm. L-Kynurenine hydrolase (EC 3.7.1.3), encoded by PROKKA_02669.
- 3-Hydroxy-L-kynurenine + H2O <=> 3-Hydroxyanthranilate + L-Alanine in the cytoplasm. 3-Hydroxy-L-kynurenine hydrolase (EC 3.7.1.3), encoded by PROKKA_02669.
- L-Formylkynurenine <=> Formylanthranilate + L-Alanine in the cytoplasm. Formylkynurenine hydrolase (EC 3.7.1.3), encoded by PROKKA_02669.
- H2O + Formylanthranilate => Formate + Anthranilate in the cytoplasm. N-Formylanthranilate amidohydrolase (EC 3.5.1.9), encoded by PROKKA_02671.
- 4 Oxygen + 2 3-Hydroxyanthranilate => 2 Hydrogen peroxide + 2 H+ + 2 O2.- + Cinnavalininate in the cytoplasm. Convertion of 3-Hydroxyanthranilate to cinnavalininate hastened by superoxide dismutase and catalase (EC 1.11.1.6, 1.11.1.21), encoded by PROKKA_01281.
- 2 3-Hydroxyanthranilate + 2 Oxygen => Cinnavalininate + 2 Hydrogen peroxide in the cytoplasm. catalase (EC 1.11.1.6, 1.11.1.21), encoded by PROKKA_03693 or PROKKA_03760 or PROKKA_00720.
- Indolepyruvate => Indole-3-acetaldehyde + CO2 in the cytoplasm. 3-(Indol-3-yl)pyruvate carboxy-lyase [(2-indol-3-yl)acetaldehyde-forming] (EC 4.1.1.43, 4.1.1.74), encoded by PROKKA_02121.
- Indole-3-acetaldehyde + NAD+ + H2O => Indole-3-acetate + NADH + H+ in the cytoplasm. Indole-3-acetaldehyde:NAD+ oxidoreductase (EC 1.2.1.3), encoded by PROKKA_03701 or PROKKA_02119 or PROKKA_02541 or PROKKA_00219.
- (Indol-3-yl)acetamide + H2O <=> Indole-3-acetate + Ammonia in the cytoplasm. Indole-3-acetamide amidohydrolase (EC 3.5.1.4), encoded by PROKKA_02766 or PROKKA_03618.
- (S)-3-Hydroxybutanoyl-CoA + NAD+ <=> Acetoacetyl-CoA + NADH + H+ in the cytoplasm. (S)-3-Hydroxybutanoyl-CoA:NAD+ oxidoreductase (EC 1.1.1.35), encoded by PROKKA_03590 or PROKKA_02492 or PROKKA_00821.
- Serotonin + 5-Methyltetrahydrofolate <=> 5-Methoxytryptamine + Tetrahydrofolate in the cytoplasm. serotonin O-methyltransferase (EC 2.1.1.-), encoded by PROKKA_00281 or PROKKA_03576 or PROKKA_01712 or PROKKA_03458 or PROKKA_00186.
- (S)-3-Hydroxybutanoyl-CoA <=> Crotonoyl-CoA + H2O in the cytoplasm. (S)-3-hydroxybutanoyl-CoA hydro-lyase (EC 4.2.1.17), encoded by PROKKA_00996 or PROKKA_00568 or PROKKA_03338 or PROKKA_03672 or PROKKA_03728 or PROKKA_03089 or PROKKA_01638 or PROKKA_02023 or PROKKA_03742 or PROKKA_03721 or PROKKA_03671 or PROKKA_00204 or PROKKA_00821 or PROKKA_00997.
- 5-Hydroxyindoleacetaldehyde + NAD+ + H2O => 5-Hydroxyindoleacetate + NADH + H+ in the cytoplasm. 5-Hydroxyindoleacetaldehyde:NAD+ oxidoreductase (EC 1.2.1.3), encoded by PROKKA_03701 or PROKKA_02119 or PROKKA_02541 or PROKKA_00219.

Subsystem: Tryptophan metabolism